Relations of Homo sapiens USP11 in Comparative Toxicogenomics Database, through Pathway Commons
Pathway Commons computed the links between genes from records about chemicals. Many just mean that two genes share a chemical or a treatment in the cited papers.

USP11 has its expression controlled by NOG [PMID 27188386].
USP11 has its state changed by OGA.
USP11 is affected by CGP 52608 [PMID 28238834]; FR900359 [PMID 37730182]; N(alpha)-methyl-L-tryptophan [PMID 31054353]; acrolein [PMID 32699268]; aflatoxin B1 [PMID 27153756]; all-trans-retinoic acid [PMID 33167477]; alpha-pinene [PMID 32699268]; aristolochic acid A [PMID 33212167]; benzo[a]pyrene [PMID 27901495]; benzo[e]pyrene [PMID 30157460]; bisphenol A [PMID 33376534, 37567409]; butanal [PMID 26079696]; cadmium dichloride [PMID 18261755]; cisplatin [PMID 27594783]; cobalt dichloride [PMID 19376846]; dorsomorphin [PMID 27188386]; doxorubicin [PMID 29803840]; enzyme inhibitor [PMID 23301498]; formaldehyde [PMID 23649840]; ivermectin [PMID 32959892]; methapyrilene [PMID 30157460]; methyl methanesulfonate [PMID 23649840]; ozone [PMID 32699268]; paracetamol [PMID 22230336, 33387578]; sunitinib [PMID 31533062].
USP11 is affected by valproic acid [PMID 23179753, 25979313, 26272509, 27188386, 28001369, 29154799]; volatile organic compound [PMID 32699268]; vorinostat [PMID 27188386].
USP11 is in a complex with RORA.